EC 3.1.21.10: crossover junction endodeoxyribonuclease (part 1 of 2)

Other names: crossover junction endoribonuclease; cruciform-cutting endonuclease; endonuclease RuvC; endonuclease VII; endonuclease X3; endo X3; Hje endonuclease; Holliday junction-cleaving endonuclease; Holliday junction endonuclease CCE1; Holliday junction nuclease; Holliday junction resolvase; Holliday junction-resolving endoribonuclease; resolving enzyme CCE1; RusA endonuclease; RusA Holliday junction resolvase; RuvC endonuclease; SpCCe1 Holliday junction resolvase
Class: Hydrolases (EC 3.-.-.-) > Acting on ester bonds (EC 3.1.-.-) > Endodeoxyribonucleases producing 5'-phosphomonoesters (EC 3.1.21.-)
Reaction catalysed:
- Endonucleolytic cleavage at a junction such as a reciprocal single-stranded crossover between two homologous DNA duplexes (Holliday junction)
Comments:
- The enzyme from Saccharomyces cerevisiae has no endonuclease or exonuclease activity on single-stranded or double-stranded DNA molecules that do not contain Holliday junctions.
- Formerly EC 3.1.22.4.
Cofactors recorded on its proteins: Mg(2+) (691), a divalent metal cation (7), Mn(2+) (5)

Swiss-Prot proteins (701 in 675 organisms):
- Acaryochloris marina (strain MBIC 11017): ruvC (B0C9S0)
- Acetivibrio thermocellus (strain ATCC 27405 / DSM 1237 / JCM 9322 / NBRC 103400 / NCIMB 10682 / NRRL B-4536 / VPI 7372) (Clostridium thermocellum): ruvC (A3DBU2)
- Acidiphilium cryptum (strain JF-5): ruvC (A5G2L4)
- Acidobacterium capsulatum (strain ATCC 51196 / DSM 11244 / BCRC 80197 / JCM 7670 / NBRC 15755 / NCIMB 13165 / 161): ruvC (C1F130)
- Acidothermus cellulolyticus (strain ATCC 43068 / DSM 8971 / 11B): ruvC (A0LUK7)
- Acidovorax ebreus (strain TPSY) (Diaphorobacter sp. (strain TPSY)): ruvC (B9MFQ0)
- Acidovorax sp. (strain JS42): ruvC (A1WBZ4)
- Acinetobacter baumannii (strain AB0057): ruvC (B7I4I7)
- Acinetobacter baumannii (strain AB307-0294): ruvC (B7H3S1)
- Acinetobacter baumannii (strain ACICU): ruvC (B2HYY2)
- Acinetobacter baumannii (strain ATCC 17978 / DSM 105126 / CIP 53.77 / LMG 1025 / NCDC KC755 / 5377): ruvC (A3M4U7)
- Acinetobacter baumannii (strain AYE): ruvC (B0VCA5)
- Acinetobacter baumannii (strain SDF): ruvC (B0VR37)
- Acinetobacter baylyi (strain ATCC 33305 / BD413 / ADP1): ruvC (Q6FAQ2)
- Actinobacillus pleuropneumoniae serotype 5b (strain L20): ruvC (A3N1F7)
- Actinobacillus pleuropneumoniae serotype 7 (strain AP76): ruvC (B3GY41)
- Actinobacillus succinogenes (strain ATCC 55618 / DSM 22257 / CCUG 43843 / 130Z): ruvC (A6VQA5)
- Aeromonas hydrophila subsp. hydrophila (strain ATCC 7966 / DSM 30187 / BCRC 13018 / CCUG 14551 / JCM 1027 / KCTC 2358 / NCIMB 9240 / NCTC 8049): ruvC (A0KHU1)
- Aeromonas salmonicida (strain A449): ruvC (A4SKG7)
- Afipia carboxidovorans (strain ATCC 49405 / DSM 1227 / KCTC 32145 / OM5) (Oligotropha carboxidovorans): ruvC (B6JIZ7)
- Agrobacterium fabrum (strain C58 / ATCC 33970) (Agrobacterium tumefaciens (strain C58)): ruvC (Q8U9K4)
- Akkermansia muciniphila (strain ATCC BAA-835 / DSM 22959 / JCM 33894 / BCRC 81048 / CCUG 64013 / CIP 107961 / Muc): ruvC (B2UP63)
- Albidiferax ferrireducens (strain ATCC BAA-621 / DSM 15236 / T118) (Rhodoferax ferrireducens): ruvC (Q21SX7)
- Alcanivorax borkumensis (strain ATCC 700651 / DSM 11573 / NCIMB 13689 / SK2): ruvC (Q0VRJ9)
- Aliarcobacter butzleri (strain RM4018) (Arcobacter butzleri): ruvC (A8EX70)
- Aliivibrio fischeri (strain ATCC 700601 / ES114) (Vibrio fischeri): ruvC (Q5E6A1)
- Aliivibrio fischeri (strain MJ11) (Vibrio fischeri): ruvC (B5FCQ0)
- Aliivibrio salmonicida (strain LFI1238) (Vibrio salmonicida (strain LFI1238)): ruvC (B6EGJ2)
- Alkalilimnicola ehrlichii (strain ATCC BAA-1101 / DSM 17681 / MLHE-1): ruvC (Q0A5Q4)
- Alkaliphilus metalliredigens (strain QYMF): ruvC (A6TQM3)
- Alkaliphilus oremlandii (strain OhILAs) (Clostridium oremlandii (strain OhILAs)): ruvC (A8MHI5)
- Anaeromyxobacter dehalogenans (strain 2CP-C): ruvC (Q2IPJ7)
- Anaeromyxobacter dehalogenans (strain ATCC BAA-258 / DSM 21875 / 2CP-1): ruvC (B8JF03)
- Anaeromyxobacter sp. (strain Fw109-5): ruvC (A7H905)
- Anaeromyxobacter sp. (strain K): ruvC (B4UFX9)
- Anaplasma marginale (strain Florida): ruvC (B9KH95)
- Anaplasma marginale (strain St. Maries): ruvC (Q5P9D7)
- Anaplasma phagocytophilum (strain HZ): ruvC (Q2GLU6)
- Aquifex aeolicus (strain VF5): rusA (O67766)
- Arabidopsis thaliana (Mouse-ear cress): MOC1 (Q8GWA2)
- Archaeoglobus fulgidus (strain ATCC 49558 / DSM 4304 / JCM 9628 / NBRC 100126 / VC-16): hjc (O28314)
- Aromatoleum aromaticum (strain DSM 19018 / LMG 30748 / EbN1) (Azoarcus sp. (strain EbN1)): ruvC (Q5P3C5)
- Arthrobacter sp. (strain FB24): ruvC (A0JXB3)
- Azoarcus olearius: ruvC (A1K2Y3)
- Azorhizobium caulinodans (strain ATCC 43989 / DSM 5975 / JCM 20966 / LMG 6465 / NBRC 14845 / NCIMB 13405 / ORS 571): ruvC (A8IM96)
- Azotobacter vinelandii (strain DJ / ATCC BAA-1303): ruvC (C1DRG0)
- Bacillus anthracis: recU (Q81SS2)
- Bacillus anthracis (strain A0248): recU (C3P5S0)
- Bacillus anthracis (strain CDC 684 / NRRL 3495): recU (C3L8N9)
- Bacillus cereus (strain 03BB102): recU (C1ENI6)
- Bacillus cereus (strain AH187): recU (B7HL64)
- Bacillus cereus (strain AH820): recU (B7JHR7)
- Bacillus cereus (strain ATCC 10987 / NRS 248): recU (Q73AU3)
- Bacillus cereus (strain ATCC 14579 / DSM 31 / CCUG 7414 / JCM 2152 / NBRC 15305 / NCIMB 9373 / NCTC 2599 / NRRL B-3711): recU (Q81FM6)
- Bacillus cereus (strain B4264): recU (B7HHV4)
- Bacillus cereus (strain G9842): recU (B7IPC9)
- Bacillus cereus (strain ZK / E33L): recU (Q63DI3)
- Bacillus cytotoxicus (strain DSM 22905 / CIP 110041 / 391-98 / NVH 391-98): recU (A7GN87)
- Bacillus licheniformis (strain ATCC 14580 / DSM 13 / JCM 2505 / CCUG 7422 / NBRC 12200 / NCIMB 9375 / NCTC 10341 / NRRL NRS-1264 / Gibson 46): recU (Q65I68)
- Bacillus mycoides (strain KBAB4) (Bacillus weihenstephanensis): recU (A9VMG0)
- Bacillus pumilus (strain SAFR-032): recU (A8FEG6)
- Bacillus subtilis (strain 168): recU (P39792)
- Bacillus thuringiensis (strain Al Hakam): recU (A0RC02)
- Bacillus thuringiensis subsp. konkukian (strain 97-27): recU (Q6HL06)
- Bacillus velezensis (strain DSM 23117 / BGSC 10A6 / LMG 26770 / FZB42) (Bacillus amyloliquefaciens subsp. plantarum): recU (A7Z5Y2)
- Bacteroides fragilis (strain ATCC 25285 / DSM 2151 / CCUG 4856 / JCM 11019 / LMG 10263 / NCTC 9343 / Onslow / VPI 2553 / EN-2): ruvC (Q5LAS7)
- Bartonella bacilliformis (strain ATCC 35685 / KC583 / Herrer 020/F12,63): ruvC (A1UR86)
- Bartonella henselae (strain ATCC 49882 / DSM 28221 / CCUG 30454 / Houston 1) (Rochalimaea henselae): ruvC (Q6G5Q9)
- Bartonella quintana (strain Toulouse) (Rochalimaea quintana): ruvC (Q6FYP4)
- Bartonella tribocorum (strain DSM 28219 / CCUG 45778 / CIP 105476 / IBS 506): ruvC (A9IYK9)
- Baumannia cicadellinicola subsp. Homalodisca coagulata: ruvC (Q1LTF1)
- Bdellovibrio bacteriovorus (strain ATCC 15356 / DSM 50701 / NCIMB 9529 / HD100): ruvC (Q6MKB6)
- Beijerinckia indica subsp. indica (strain ATCC 9039 / DSM 1715 / NCIMB 8712): ruvC (B2IAW3)
- Bifidobacterium adolescentis (strain ATCC 15703 / DSM 20083 / NCTC 11814 / E194a): ruvC (A1A1K1)
- Bifidobacterium animalis subsp. lactis (strain AD011): ruvC (B8DUE9)
- Bifidobacterium longum (strain DJO10A): ruvC (B3DRX8)
- Bifidobacterium longum (strain NCC 2705): ruvC (Q8G6B9)
- Bifidobacterium longum subsp. infantis (strain ATCC 15697 / DSM 20088 / JCM 1222 / NCTC 11817 / S12): ruvC (B7GR16)
- Bordetella avium (strain 197N): ruvC (Q2KVY8)
- Bordetella bronchiseptica (strain ATCC BAA-588 / NCTC 13252 / RB50) (Alcaligenes bronchisepticus): ruvC (Q7WGB7)
- Bordetella parapertussis (strain 12822 / ATCC BAA-587 / NCTC 13253): ruvC (Q7W4U0)
- Bordetella pertussis (strain Tohama I / ATCC BAA-589 / NCTC 13251): ruvC (Q7VTU0)
- Bordetella petrii (strain ATCC BAA-461 / DSM 12804 / CCUG 43448 / CIP 107267 / Se-1111R): ruvC (A9I8F5)
- Borrelia turicatae (strain 91E135): ruvC (A1QYH7)
- Brachyspira hyodysenteriae (strain ATCC 49526 / WA1): ruvC (C0R1L6)
- Bradyrhizobium diazoefficiens (strain JCM 10833 / BCRC 13528 / IAM 13628 / NBRC 14792 / USDA 110): ruvC (Q89U82)
- Bradyrhizobium sp. (strain BTAi1 / ATCC BAA-1182): ruvC (A5ERK2)
- Bradyrhizobium sp. (strain ORS 278): ruvC (A4YMC5)
- Brevibacillus brevis (strain 47 / JCM 6285 / NBRC 100599): ruvC (C0ZAN2)
- Brucella abortus (strain 2308): ruvC (Q2YRD0)
- Brucella abortus (strain S19): ruvC (B2S7E1)
- Brucella abortus biovar 1 (strain 9-941): ruvC (Q57BH6)
- Brucella anthropi (strain ATCC 49188 / DSM 6882 / CCUG 24695 / JCM 21032 / LMG 3331 / NBRC 15819 / NCTC 12168 / Alc 37) (Ochrobactrum anthropi): ruvC (A6WY74)
- Brucella canis (strain ATCC 23365 / NCTC 10854 / RM-666): ruvC (A9M7K2)
- Brucella melitensis biotype 1 (strain ATCC 23456 / CCUG 17765 / NCTC 10094 / 16M): ruvC (Q8YIV7)
- Brucella melitensis biotype 2 (strain ATCC 23457): ruvC (C0REW7)
- Brucella ovis (strain ATCC 25840 / 63/290 / NCTC 10512): ruvC (A5VS60)
- Brucella suis (strain ATCC 23445 / NCTC 10510): ruvC (A9WWI1)
- Brucella suis biovar 1 (strain 1330): ruvC (Q8FZ01)
- Burkholderia ambifaria (strain ATCC BAA-244 / DSM 16087 / CCUG 44356 / LMG 19182 / AMMD) (Burkholderia cepacia (strain AMMD)): ruvC (Q0BI81)
- Burkholderia ambifaria (strain MC40-6): ruvC (B1YTE1)
- Burkholderia cenocepacia (strain ATCC BAA-245 / DSM 16553 / LMG 16656 / NCTC 13227 / J2315 / CF5610) (Burkholderia cepacia (strain J2315)): ruvC (B4EES5)
- Burkholderia cenocepacia (strain HI2424): ruvC (A0K4L6)
- Burkholderia lata (strain ATCC 17760 / DSM 23089 / LMG 22485 / NCIMB 9086 / R18194 / 383): ruvC (Q39JI9)
- Burkholderia mallei (strain ATCC 23344): ruvC (Q62HA7)
- Burkholderia mallei (strain NCTC 10247): ruvC (A3MP74)
- Burkholderia multivorans (strain ATCC 17616 / 249): ruvC (A9AH71)
- Burkholderia orbicola (strain AU 1054): ruvC (Q1BZ34)
- Burkholderia orbicola (strain MC0-3): ruvC (B1JVV5)
- Burkholderia pseudomallei (strain 1106a): ruvC (A3NZ65)
- Burkholderia pseudomallei (strain 1710b): ruvC (Q3JNS7)
- Burkholderia pseudomallei (strain 668): ruvC (A3NDF4)
- Burkholderia pseudomallei (strain K96243): ruvC (Q63QX7)
- Burkholderia thailandensis (strain ATCC 700388 / DSM 13276 / CCUG 48851 / CIP 106301 / E264): ruvC (Q2SZ53)
- Burkholderia vietnamiensis (strain G4 / LMG 22486) (Burkholderia cepacia (strain R1808)): ruvC (A4JBL4)
- Caldanaerobacter subterraneus subsp. tengcongensis (strain DSM 15242 / JCM 11007 / NBRC 100824 / MB4) (Thermoanaerobacter tengcongensis): ruvC (Q8RAN4)
- Caldicellulosiruptor saccharolyticus (strain ATCC 43494 / DSM 8903 / Tp8T 6331): ruvC (A4XJS1)
- Campylobacter concisus (strain 13826): ruvC (A7ZGE5)
- Campylobacter curvus (strain 525.92): ruvC (A7H193)
- Campylobacter fetus subsp. fetus (strain 82-40): ruvC (A0RRU6)
- Campylobacter hominis (strain ATCC BAA-381 / DSM 21671 / CCUG 45161 / LMG 19568 / NCTC 13146 / CH001A): ruvC (A7I463)
- Campylobacter jejuni (strain RM1221): ruvC (Q5HS68)
- Campylobacter jejuni subsp. doylei (strain ATCC BAA-1458 / RM4099 / 269.97): ruvC (A7H674)
- Campylobacter jejuni subsp. jejuni serotype O:2 (strain ATCC 700819 / NCTC 11168): ruvC (Q9PLU8)
- Campylobacter jejuni subsp. jejuni serotype O:23/36 (strain 81-176): ruvC (A1W1Y1)
- Campylobacter jejuni subsp. jejuni serotype O:6 (strain 81116 / NCTC 11828): ruvC (A8FP40)
- Campylobacter lari (strain RM2100 / D67 / ATCC BAA-1060): ruvC (B9KE83)
- Carboxydothermus hydrogenoformans (strain ATCC BAA-161 / DSM 6008 / Z-2901): ruvC (Q3ABX8)
- Caulobacter sp. (strain K31): ruvC (B0SUN7)
- Caulobacter vibrioides (strain ATCC 19089 / CIP 103742 / CB 15) (Caulobacter crescentus): ruvC (Q9A3G6)
- Cereibacter sphaeroides (strain ATCC 17023 / DSM 158 / JCM 6121 / CCUG 31486 / LMG 2827 / NBRC 12203 / NCIMB 8253 / ATH 2.4.1.) (Rhodobacter sphaeroides): ruvC (Q3J0F5)
- Cereibacter sphaeroides (strain ATCC 17025 / ATH 2.4.3) (Rhodobacter sphaeroides): ruvC (A4WRW7)
- Cereibacter sphaeroides (strain ATCC 17029 / ATH 2.4.9) (Rhodobacter sphaeroides): ruvC (A3PLU5)
- Cereibacter sphaeroides (strain KD131 / KCTC 12085) (Rhodobacter sphaeroides): ruvC (B9KKV7)
- Chelativorans sp. (strain BNC1): ruvC (Q11DH4)
- Chlamydia abortus (strain DSM 27085 / S26/3) (Chlamydophila abortus): ruvC (Q5L6Z4)
- Chlamydia caviae (strain ATCC VR-813 / DSM 19441 / 03DC25 / GPIC) (Chlamydophila caviae): ruvC (Q824M6)
- Chlamydia felis (strain Fe/C-56) (Chlamydophila felis): ruvC (Q252X9)
- Chlamydia muridarum (strain MoPn / Nigg): ruvC (Q9PJN9)
- Chlamydia pneumoniae (Chlamydophila pneumoniae): ruvC (Q9Z7T3)
- Chlamydia trachomatis serovar A (strain ATCC VR-571B / DSM 19440 / HAR-13): ruvC (Q3KLJ5)
- Chlamydia trachomatis serovar D (strain ATCC VR-885 / DSM 19411 / UW-3/Cx): ruvC (O84510)
- Chlamydia trachomatis serovar L2 (strain ATCC VR-902B / DSM 19102 / 434/Bu): ruvC (B0B876)
- Chlamydia trachomatis serovar L2b (strain UCH-1/proctitis): ruvC (B0BCE1)
- Chlamydomonas reinhardtii (Chlamydomonas smithii): MOC1 (A8ITB0)
- Chlorobaculum parvum (strain DSM 263 / NCIMB 8327) (Chlorobium vibrioforme subsp. thiosulfatophilum): ruvC (B3QLZ5)
- Chlorobaculum tepidum (strain ATCC 49652 / DSM 12025 / NBRC 103806 / TLS) (Chlorobium tepidum): ruvC (Q8KBW8)
- Chlorobium chlorochromatii (strain CaD3): ruvC (Q3AU83)
- Chlorobium limicola (strain DSM 245 / NBRC 103803 / 6330): ruvC (B3EG36)
- Chlorobium luteolum (strain DSM 273 / BCRC 81028 / 2530) (Pelodictyon luteolum): ruvC (Q3B2D5)
- Chlorobium phaeobacteroides (strain DSM 266 / SMG 266 / 2430): ruvC (A1BDW9)
- Chlorobium phaeovibrioides (strain DSM 265 / 1930) (Prosthecochloris vibrioformis (strain DSM 265)): ruvC (A4SG33)
- Chloroflexus aggregans (strain MD-66 / DSM 9485): ruvC (B8G4I8)
- Chloroflexus aurantiacus (strain ATCC 29364 / DSM 637 / Y-400-fl): ruvC (B9LAL7)
- Chloroflexus aurantiacus (strain ATCC 29366 / DSM 635 / J-10-fl): ruvC (A9WIH6)
- Chloroherpeton thalassium (strain ATCC 35110 / GB-78): ruvC (B3QTP6)
- Christiangramia forsetii (strain DSM 17595 / CGMCC 1.15422 / KT0803) (Gramella forsetii): ruvC (A0LXG7)
- Chromobacterium violaceum (strain ATCC 12472 / DSM 30191 / JCM 1249 / CCUG 213 / NBRC 12614 / NCIMB 9131 / NCTC 9757 / MK): ruvC (Q7NQB5)
- Chromohalobacter israelensis (strain ATCC BAA-138 / DSM 3043 / CIP 106854 / NCIMB 13768 / 1H11) (Chromohalobacter salexigens): ruvC (Q1QWG0)
- Citrifermentans bemidjiense (strain ATCC BAA-1014 / DSM 16622 / JCM 12645 / Bem) (Geobacter bemidjiensis): ruvC (B5EAH1)
- Citrobacter koseri (strain ATCC BAA-895 / CDC 4225-83 / SGSC4696): ruvC (A8AFH8)
- Clavibacter michiganensis subsp. michiganensis (strain NCPPB 382): ruvC (A5CS08)
- Clavibacter sepedonicus (Clavibacter michiganensis subsp. sepedonicus): ruvC (B0REB8)
- Clostridioides difficile (strain 630) (Peptoclostridium difficile): ruvC (Q183P3)
- Colwellia psychrerythraea (strain 34H / ATCC BAA-681) (Vibrio psychroerythus): ruvC (Q483C6)
- Corynebacterium diphtheriae (strain ATCC 700971 / NCTC 13129 / Biotype gravis): ruvC (Q6NGX3)
- Corynebacterium efficiens (strain DSM 44549 / YS-314 / AJ 12310 / JCM 11189 / NBRC 100395): ruvC (Q8FPK3)
- Corynebacterium glutamicum (strain ATCC 13032 / DSM 20300 / JCM 1318 / BCRC 11384 / CCUG 27702 / LMG 3730 / NBRC 12168 / NCIMB 10025 / NRRL B-2784 / 534): ruvC (Q9AE11)
- Corynebacterium jeikeium (strain K411): ruvC (Q4JVD7)
- Coxiella burnetii (strain CbuG_Q212) (Coxiella burnetii (strain Q212)): ruvC (B6IYU4)
- Coxiella burnetii (strain CbuK_Q154) (Coxiella burnetii (strain Q154)): ruvC (B6J504)
- Coxiella burnetii (strain Dugway 5J108-111): ruvC (A9KF42)
- Coxiella burnetii (strain RSA 331 / Henzerling II): ruvC (A9N9A1)
- Coxiella burnetii (strain RSA 493 / Nine Mile phase I): ruvC (Q83BE3)
- Cronobacter sakazakii (strain ATCC BAA-894) (Enterobacter sakazakii): ruvC (A7MEA1)
- Cupriavidus metallidurans (strain ATCC 43123 / DSM 2839 / NBRC 102507 / CH34) (Ralstonia metallidurans): ruvC (Q1LRB4)
- Cupriavidus necator (strain ATCC 17699 / DSM 428 / KCTC 22496 / NCIMB 10442 / H16 / Stanier 337) (Ralstonia eutropha): ruvC (Q0KEC1)
- Cupriavidus pinatubonensis (strain JMP 134 / LMG 1197) (Cupriavidus necator (strain JMP 134)): ruvC (Q475R5)
- Cupriavidus taiwanensis (strain DSM 17343 / BCRC 17206 / CCUG 44338 / CIP 107171 / LMG 19424 / R1) (Ralstonia taiwanensis (strain LMG 19424)): ruvC (B2AH75)
- Cutibacterium acnes (strain DSM 16379 / KPA171202) (Propionibacterium acnes): ruvC (Q6A8K9)
- Cyanothece sp. (strain PCC 7425 / ATCC 29141): ruvC (B8HX01)
- Cytophaga hutchinsonii (strain ATCC 33406 / DSM 1761 / CIP 103989 / NBRC 15051 / NCIMB 9469 / D465): ruvC (Q11T17)
- Dechloromonas aromatica (strain RCB): ruvC (Q478E2)
- Dehalococcoides mccartyi (strain ATCC BAA-2100 / JCM 16839 / KCTC 5957 / BAV1): ruvC (A5FS25)
- Dehalococcoides mccartyi (strain ATCC BAA-2266 / KCTC 15142 / 195) (Dehalococcoides ethenogenes (strain 195)): ruvC (Q3Z9B2)
- Dehalococcoides mccartyi (strain CBDB1): ruvC (Q3ZZK5)
- Deinococcus geothermalis (strain DSM 11300 / CIP 105573 / AG-3a): ruvC (Q1J1K4)
- Deinococcus radiodurans (strain ATCC 13939 / DSM 20539 / JCM 16871 / CCUG 27074 / LMG 4051 / NBRC 15346 / NCIMB 9279 / VKM B-1422 / R1): ruvC (Q9RX75)
- Delftia acidovorans (strain DSM 14801 / SPH-1): ruvC (A9BUL6)
- Desulfitobacterium hafniense (strain DSM 10664 / DCB-2): ruvC (B8FQV7)
- Desulfitobacterium hafniense (strain Y51): ruvC (Q24UN5)
- Desulforamulus reducens (strain ATCC BAA-1160 / DSM 100696 / MI-1) (Desulfotomaculum reducens): ruvC (A4J535)
- Dichelobacter nodosus (strain VCS1703A): ruvC (A5EXG1)
- Dictyoglomus thermophilum (strain ATCC 35947 / DSM 3960 / H-6-12): ruvC (B5YFL3)
- Dictyoglomus turgidum (strain DSM 6724 / Z-1310): ruvC (B8E2P3)
- Dinoroseobacter shibae (strain DSM 16493 / NCIMB 14021 / DFL 12): ruvC (A8LHP8)
- Ectopseudomonas mendocina (strain ymp) (Pseudomonas mendocina): ruvC (A4XRR9)
- Edwardsiella ictaluri (strain 93-146): ruvC (C5B9T0)
- Ehrlichia canis (strain Jake): ruvC (Q3YT96)
- Ehrlichia chaffeensis (strain ATCC CRL-10679 / Arkansas): ruvC (Q2GI72)
- Ehrlichia ruminantium (strain Gardel): ruvC (Q5FF10)
- Ehrlichia ruminantium (strain Welgevonden): ruvC (Q5HCG1)
- Ehrlichia sennetsu (strain ATCC VR-367 / Miyayama) (Neorickettsia sennetsu): ruvC (Q2GCH7)
- Endomicrobium trichonymphae: ruvC (B1H0B2)
- Enterobacter sp. (strain 638): ruvC (A4WBM0)
- Enterobacteria phage 82 (Bacteriophage 82): rusA (Q37873)
- Enterobacteria phage HK97 (Bacteriophage HK97): rusA (Q9MCN8)
- Erwinia tasmaniensis (strain DSM 17950 / CFBP 7177 / CIP 109463 / NCPPB 4357 / Et1/99): ruvC (B2VJ93)
- Erythrobacter litoralis (strain HTCC2594): ruvC (Q2N5P5)
- Escherichia coli (strain 55989 / EAEC): ruvC (B7L7R6)
- Escherichia coli (strain ATCC 8739 / DSM 1576 / NBRC 3972 / NCIMB 8545 / WDCM 00012 / Crooks): ruvC (B1J0M5)
- Escherichia coli (strain K12 / DH10B): ruvC (B1XHD1)
- Escherichia coli (strain K12 / MC4100 / BW2952): ruvC (C4ZQE7)
- Escherichia coli (strain K12): rusA (P0AG74), ruvC (P0A814)
- Escherichia coli (strain SE11): ruvC (B6IBU2)
- Escherichia coli (strain SMS-3-5 / SECEC): ruvC (B1LD08)
- Escherichia coli (strain UTI89 / UPEC): rusA (Q1RCY4), ruvC (Q1RAS1)
- Escherichia coli O127:H6 (strain E2348/69 / EPEC): ruvC (B7USP0)
- Escherichia coli O139:H28 (strain E24377A / ETEC): rusA (A7ZJG7), ruvC (A7ZMY7)
- Escherichia coli O157:H7: rusA (Q8X707), ruvC (P0A816)
- Escherichia coli O157:H7 (strain EC4115 / EHEC): ruvC (B5YR08)
- Escherichia coli O17:K52:H18 (strain UMN026 / ExPEC): ruvC (B7NBL4)
- Escherichia coli O1:K1 / APEC: rusA (A1AA51), ruvC (A1AC24)
- Escherichia coli O45:K1 (strain S88 / ExPEC): ruvC (B7MBS2)
- Escherichia coli O6:H1 (strain CFT073 / ATCC 700928 / UPEC): rusA (P0AG75), ruvC (P0A815)
- Escherichia coli O6:K15:H31 (strain 536 / UPEC): rusA (Q0TIR3), ruvC (Q0TGW9)
- Escherichia coli O7:K1 (strain IAI39 / ExPEC): ruvC (B7NS55)
- Escherichia coli O8 (strain IAI1): ruvC (B7M2F4)
- Escherichia coli O81 (strain ED1a): ruvC (B7MVZ4)
- Escherichia coli O9:H4 (strain HS): ruvC (A8A163)
- Escherichia fergusonii (strain ATCC 35469 / DSM 13698 / CCUG 18766 / IAM 14443 / JCM 21226 / LMG 7866 / NBRC 102419 / NCTC 12128 / CDC 0568-73): ruvC (B7LPI1)
- Fervidobacterium nodosum (strain ATCC 35602 / DSM 5306 / Rt17-B1): ruvC (A7HNS2)
- Finegoldia magna (strain ATCC 29328 / DSM 20472 / WAL 2508) (Peptostreptococcus magnus): ruvC (B0S1J5)
- Francisella philomiragia subsp. philomiragia (strain ATCC 25017 / CCUG 19701 / FSC 153 / O#319-036): ruvC (B0TZD9)
- Francisella tularensis subsp. holarctica (strain FTNF002-00 / FTA): ruvC (A7NBV3)
- Francisella tularensis subsp. holarctica (strain LVS): ruvC (Q2A3Q9)
- Francisella tularensis subsp. holarctica (strain OSU18): ruvC (Q0BM65)
- Francisella tularensis subsp. mediasiatica (strain FSC147): ruvC (B2SH69)
- Francisella tularensis subsp. novicida (strain ATCC 15482 / CCUG 33449 / U112): ruvC (A0Q6P9)
- Francisella tularensis subsp. tularensis (strain FSC 198): ruvC (Q14IH0)
- Francisella tularensis subsp. tularensis (strain SCHU S4 / Schu 4): ruvC (Q5NH18)
- Francisella tularensis subsp. tularensis (strain WY96-3418): ruvC (A4IY87)
- Frankia alni (strain DSM 45986 / CECT 9034 / ACN14a): ruvC (Q0RNU8)
- Frankia casuarinae (strain DSM 45818 / CECT 9043 / HFP020203 / CcI3): ruvC (Q2JD96)
- Fusobacterium nucleatum subsp. nucleatum (strain ATCC 25586 / DSM 15643 / BCRC 10681 / CIP 101130 / JCM 8532 / KCTC 2640 / LMG 13131 / VPI 4355): ruvC (Q8RGS0)
- Geobacillus kaustophilus (strain HTA426): recU (Q5KXY4)
- Geobacillus sp. (strain WCH70): recU (C5D324)
- Geobacillus thermodenitrificans (strain NG80-2): recU (A4IQ49)
- Geobacter metallireducens (strain ATCC 53774 / DSM 7210 / GS-15): ruvC (Q39XN8)
- Geobacter sp. (strain M21): ruvC (C6E1T0)
- Geobacter sulfurreducens (strain ATCC 51573 / DSM 12127 / PCA): ruvC (Q74E88)
- Geotalea daltonii (strain DSM 22248 / JCM 15807 / FRC-32) (Geobacter daltonii): ruvC (B9LZC6)
- Geotalea uraniireducens (strain Rf4) (Geobacter uraniireducens): ruvC (A5G9Y4)
- Gillisella ampelina (strain ATCC BAA-846 / DSM 112012 / S4) (Agrobacterium vitis): ruvC (B9JRI5)
- Glaesserella parasuis serovar 5 (strain SH0165) (Haemophilus parasuis): ruvC (B8F5G6)
- Gloeobacter violaceus (strain ATCC 29082 / PCC 7421): ruvC (Q7NG73)
- Gluconacetobacter diazotrophicus (strain ATCC 49037 / DSM 5601 / CCUG 37298 / CIP 103539 / LMG 7603 / PAl5): ruvC (A9HAV5)
- Gluconobacter oxydans (strain 621H) (Gluconobacter suboxydans): ruvC (Q5FQC6)
- Granulibacter bethesdensis (strain ATCC BAA-1260 / CGDNIH1): ruvC (Q0BT56)
- Haemophilus ducreyi (strain 35000HP / ATCC 700724): ruvC (Q7VNF5)
- Haemophilus influenzae (strain 86-028NP): ruvC (Q4QNM4)
- Haemophilus influenzae (strain ATCC 51907 / DSM 11121 / KW20 / Rd): ruvC (P44633)
- Haemophilus influenzae (strain PittEE): ruvC (A5UAH6)
- Haemophilus influenzae (strain PittGG): ruvC (A5UGD0)
- Hahella chejuensis (strain KCTC 2396): ruvC (Q2SCL1)
- Halalkalibacterium halodurans (strain ATCC BAA-125 / DSM 18197 / FERM 7344 / JCM 9153 / C-125) (Bacillus halodurans): recU (Q9KC71)
- Haloferax volcanii (strain ATCC 29605 / DSM 3757 / JCM 8879 / NBRC 14742 / NCIMB 2012 / VKM B-1768 / DS2) (Halobacterium volcanii): hjc (D4GZB4)
- Halorhodospira halophila (strain DSM 244 / SL1) (Ectothiorhodospira halophila (strain DSM 244 / SL1)): ruvC (A1WZ63)
- Halothermothrix orenii (strain H 168 / OCM 544 / DSM 9562): ruvC (B8CXG4)
- Hamiltonella defensa subsp. Acyrthosiphon pisum (strain 5AT): ruvC (C4K4U7)
- Helicobacter acinonychis (strain Sheeba): ruvC (Q17WI2)
- Helicobacter hepaticus (strain ATCC 51449 / 3B1): dprB (Q7VGU1), ruvC (Q7VH56)
- Helicobacter pylori (strain ATCC 700392 / 26695) (Campylobacter pylori): dprB (O25101), ruvC (O25544)
- Helicobacter pylori (strain DSM 105292 / G27): dprB (B5ZAA2), ruvC (B5Z7N7)
- Helicobacter pylori (strain HPAG1): dprB (Q1CUG7), ruvC (Q1CSZ5)
- Helicobacter pylori (strain J99 / ATCC 700824) (Campylobacter pylori J99): dprB (Q9ZMA5), ruvC (Q9ZKX3)
- Helicobacter pylori (strain P12): dprB (B6JKR0), ruvC (B6JMA1)
- Helicobacter pylori (strain Shi470): dprB (B2USG5), ruvC (B2USV3)
- Heliobacterium modesticaldum (strain ATCC 51547 / Ice1): ruvC (B0TF68)
- Herminiimonas arsenicoxydans: ruvC (A4G1U7)
- Histophilus somni (strain 129Pt) (Haemophilus somnus): ruvC (Q0I243)
- Hydrogenovibrio crunogenus (strain DSM 25203 / XCL-2) (Thiomicrospira crunogena): ruvC (Q31H85)
- Hyphomonas neptunium (strain ATCC 15444): ruvC (Q0C5W4)
- Idiomarina loihiensis (strain ATCC BAA-735 / DSM 15497 / L2-TR): ruvC (Q5QYV0)
- Janthinobacterium sp. (strain Marseille) (Minibacterium massiliensis): ruvC (A6SUQ2)
- Klebsiella pneumoniae subsp. pneumoniae (strain ATCC 700721 / MGH 78578): ruvC (A6TB32)
- Klebsiella variicola (strain 342) (Klebsiella pneumoniae): ruvC (B5XQ03)
- Koribacter versatilis (strain Ellin345): ruvC (Q1IKI1)
- Lacticaseibacillus casei (strain BL23) (Lactobacillus casei): recU (B3WEI2)
- Lacticaseibacillus paracasei (strain ATCC 334 / BCRC 17002 / CCUG 31169 / CIP 107868 / KCTC 3260 / NRRL B-441) (Lactobacillus paracasei): recU (Q038W5)
- Lactiplantibacillus plantarum (strain ATCC BAA-793 / NCIMB 8826 / WCFS1) (Lactobacillus plantarum): recU (Q88W97)
- Lactobacillus acidophilus (strain ATCC 700396 / NCK56 / N2 / NCFM): recU (Q5FJX7)
- Lactobacillus delbrueckii subsp. bulgaricus (strain ATCC 11842 / DSM 20081 / BCRC 10696 / JCM 1002 / NBRC 13953 / NCIMB 11778 / NCTC 12712 / WDCM 00102 / Lb 14): recU (Q1GA99)
- Lactobacillus delbrueckii subsp. bulgaricus (strain ATCC BAA-365 / Lb-18): recU (Q04AM6)
- Lactobacillus helveticus (strain DPC 4571): recU (A8YVJ3)
- Lactococcus lactis subsp. cremoris (strain MG1363): recU (A2RIM1)
- Lactococcus lactis subsp. cremoris (strain SK11): recU (Q031I6)
- Lactococcus lactis subsp. lactis (strain IL1403) (Streptococcus lactis): recU (Q9CI22)
- Lactococcus phage r1t (Bacteriophage r1t): rusA (Q38100)
- Latilactobacillus sakei subsp. sakei (strain 23K) (Lactobacillus sakei subsp. sakei): recU (Q38X61)
- Lawsonia intracellularis (strain PHE/MN1-00): ruvC (Q1MRQ2)
- Legionella pneumophila (strain Corby): ruvC (A5IBE0)
- Legionella pneumophila (strain Lens): ruvC (Q5WX48)
- Legionella pneumophila (strain Paris): ruvC (Q5X5S0)
- Legionella pneumophila subsp. pneumophila (strain Philadelphia 1 / ATCC 33152 / DSM 7513): ruvC (Q5ZW01)
- Leifsonia xyli subsp. xyli (strain CTCB07): ruvC (Q6AFB6)
- Leuconostoc citreum (strain KM20): recU (B1MY28)
- Leuconostoc mesenteroides subsp. mesenteroides (strain ATCC 8293 / DSM 20343 / BCRC 11652 / CCM 1803 / JCM 6124 / NCDO 523 / NBRC 100496 / NCIMB 8023 / NCTC 12954 / NRRL B-1118 / 37Y): recU (Q03YG0)
- Levilactobacillus brevis (strain ATCC 367 / BCRC 12310 / CIP 105137 / JCM 1170 / LMG 11437 / NCIMB 947 / NCTC 947) (Lactobacillus brevis): recU (Q03S30)
- Ligilactobacillus salivarius (strain UCC118) (Lactobacillus salivarius): recU (Q1WTM0)
- Limosilactobacillus fermentum (strain NBRC 3956 / LMG 18251) (Lactobacillus fermentum): recU (B2GCY7)
- Limosilactobacillus reuteri (strain DSM 20016) (Lactobacillus reuteri): recU (A5VK09)
- Limosilactobacillus reuteri subsp. reuteri (strain JCM 1112) (Lactobacillus reuteri): recU (B2G7F2)
- Listeria innocua serovar 6a (strain ATCC BAA-680 / CLIP 11262): recU (Q92AB7)
- Listeria monocytogenes serotype 4a (strain HCC23): recU (B8DDL2)
- Listeria monocytogenes serotype 4b (strain CLIP80459): recU (C1KWJ1)
- Listeria monocytogenes serotype 4b (strain F2365): recU (Q71YC4)
- Listeria monocytogenes serovar 1/2a (strain ATCC BAA-679 / EGD-e): recU (Q8Y611)
- Listeria welshimeri serovar 6b (strain ATCC 35897 / DSM 20650 / CCUG 15529 / CIP 8149 / NCTC 11857 / SLCC 5334 / V8): recU (A0AJZ6)
- Magnetococcus marinus (strain ATCC BAA-1437 / JCM 17883 / MC-1): ruvC (A0L4W0)
- Mannheimia succiniciproducens (strain KCTC 0769BP / MBEL55E): ruvC (Q65UP2)
- Maricaulis maris (strain MCS10) (Caulobacter maris): ruvC (Q0ALX7)
- Marinobacter nauticus (strain ATCC 700491 / DSM 11845 / VT8) (Marinobacter aquaeolei): ruvC (A1U1C1)
- Mesorhizobium japonicum (strain LMG 29417 / CECT 9101 / MAFF 303099) (Mesorhizobium loti (strain MAFF 303099)): ruvC (Q98F72)
